Reactions and enzymes of one metabolic pathway
1. ATP + fumarate + L-2,3-diaminopropanoate = AMP + diphosphate + N3-fumaroyl-L-2,3-diaminopropanoate
   enzyme: fumarate-(S)-2,3-diaminopropanoate ligase (EC 6.3.2.46)
   note: natural substrates
   ids: MetaCyc RXN-16290; BRENDA BR51256
2. ATP + 3-({[(2R,3R)-3-carbamoyloxiran-2-yl]carbonyl}amino)-L-alanine + L-valine = ADP + phosphate + 3-({[(2R,3R)-3-carbamoyloxiran-2-yl]carbonyl}amino)-L-alanyl-L-valine
   enzyme: dapdiamide synthase (EC 6.3.2.47)
   note: natural substrates
   ids: MetaCyc RXN-16294,RXN-16991; BRENDA BR51329
3. ATP + 3-{[(2E)-4-amino-4-oxobut-2-enoyl]amino}-L-alanine + L-isoleucine = ADP + phosphate + 3-{[(2E)-4-amino-4-oxobut-2-enoyl]amino}-L-alanyl-L-isoleucine
   enzyme: dapdiamide synthase (EC 6.3.2.47)
   note: natural substrates
   ids: MetaCyc RXN-16292; BRENDA BR51331
4. ATP + 3-{[(2E)-4-amino-4-oxobut-2-enoyl]amino}-L-alanine + L-leucine = ADP + phosphate + 3-{[(2E)-4-amino-4-oxobut-2-enoyl]amino}-L-alanyl-L-leucine
   enzyme: dapdiamide synthase (EC 6.3.2.47)
   note: natural substrates
   ids: MetaCyc RXN-16293; BRENDA BR51332
5. O-phospho-L-serine + L-glutamate = N-[(2S)-2-amino-2-carboxyethyl]-L-glutamate + phosphate
   enzyme: N-(2-amino-2-carboxyethyl)-L-glutamate synthase (EC 2.5.1.140)
   note: natural substrates
   ids: MetaCyc RXN-18395; BRENDA BR52061
6. ATP + L-serine = ADP + O-phospho-L-serine
   enzyme: L-serine kinase (ATP) (EC 2.7.1.225)
   note: natural substrates
   ids: MetaCyc RXN-19819; SABIO-RK 16166; BRENDA BR52693
7. ADP + L-serine = AMP + O-phospho-L-serine
   enzyme: L-serine kinase (ADP) (EC 2.7.1.226)
   note: natural substrates
   ids: MetaCyc RXN-19824; BRENDA BR52694
8. N-[(2S)-2-amino-2-carboxyethyl]-L-glutamate + NAD+ + H2O = 2-oxoglutarate + L-2,3-diaminopropanoate + NADH + H+
   enzyme: N-[(2S)-2-amino-2-carboxyethyl]-L-glutamate dehydrogenase (EC 1.5.1.51)
   note: natural substrates
   ids: MetaCyc RXN-18393; BRENDA BR51928
Gene names in square brackets are Swiss-Prot proteins with that EC number.

Pathway: dapdiamides biosynthesis (BRENDA pathway; reactions matched in BKMS-react)